# Troponin C, slow skeletal and cardiac muscles (gene TNNC1, UniProt P63316, HMDBP08057, locus 3p21.1); also called TN-C

Organism: Homo sapiens
General function: Involved in calcium ion binding
Specific function: Troponin is the central regulatory protein of striated muscle contraction. Tn consists of three components:Tn-I which is the inhibitor of actomyosin ATPase, Tn-T which contains the binding site for tropomyosin and Tn-C. The binding of calcium to Tn-C abolishes the inhibitory action of Tn on actin filaments
Domains: efhand (PF00036)

## Associated metabolites
Calcium (PMID 20371872, 20459070, 20566645, 20599552); Trifluoperazine (PMID 10592235, 9525919); Levosimendan (PMID 10446160, 10731446, 11113122, 12967628, 12975736, 11752352); Felodipine (PMID 3178884); Bepridil (PMID 11591369, 12060657, 2351672, 9525919)

## Pathways
Acebutolol Action Pathway (SMP00296); Alprenolol Action Pathway (SMP00297); Amiodarone Action Pathway (SMP00665); Amlodipine Action Pathway (SMP00376); Arbutamine Action Pathway (SMP00664); Atenolol Action Pathway (SMP00298); Betaxolol Action Pathway (SMP00299); Bevantolol Action Pathway (SMP00668); Bisoprolol Action Pathway (SMP00300); Bopindolol Action Pathway (SMP00657); Bupranolol Action Pathway (SMP00670); Carteolol Action Pathway (SMP00658); Carvedilol Action Pathway (SMP00367); Diltiazem Action Pathway (SMP00359); Disopyramide Action Pathway (SMP00325); Dobutamine Action Pathway (SMP00662); Epinephrine Action Pathway (SMP00661); Esmolol Action Pathway (SMP00301); Felodipine Action Pathway (SMP00377); Flecainide Action Pathway (SMP00331); Fosphenytoin (Antiarrhythmic) Action Pathway (SMP00326); Ibutilide Action Pathway (SMP00332); Isoprenaline Action Pathway (SMP00663); Isradipine Action Pathway (SMP00378); Labetalol Action Pathway (SMP00368); Levobunolol Action Pathway (SMP00666); Lidocaine (Antiarrhythmic) Action Pathway (SMP00328); Metipranolol Action Pathway (SMP00667); Metoprolol Action Pathway (SMP00302); Mexiletine Action Pathway (SMP00329); Muscle/Heart Contraction (SMP00588); Nadolol Action Pathway (SMP00303); Nebivolol Action Pathway (SMP00366); Nifedipine Action Pathway (SMP00379); Nimodipine Action Pathway (SMP00380); Nisoldipine Action Pathway (SMP00381); Nitrendipine Action Pathway (SMP00382); Oxprenolol Action Pathway (SMP00304); Penbutolol Action Pathway (SMP00305); Phenytoin (Antiarrhythmic) Action Pathway (SMP00327); Pindolol Action Pathway (SMP00306); Practolol Action Pathway (SMP00669); Procainamide (Antiarrhythmic) Action Pathway (SMP00324); Propranolol Action Pathway (SMP00307); Quinidine Action Pathway (SMP00323); Sotalol Action Pathway (SMP00660); Timolol Action Pathway (SMP00659); Tocainide Action Pathway (SMP00330); Verapamil Action Pathway (SMP00375)

## Gene Ontology
Function: cation binding; metal ion binding; binding; calcium ion binding; ion binding

## References
PMID 15489334, PMID 3951483, PMID 3166492, PMID 2250022, PMID 9315850, PMID 9219516, PMID 12732641, PMID 11385718, PMID 15542288, PMID 16302972, PMID 18572189, PMID 19439414